Pathway figure: Decision tree constructed using the Classification and Regression Tree (C&RT) approach
Paper: Characterization of gut microbiota profiles by disease activity in patients with Crohn’s disease using data mining analysis of terminal restriction fragment length polymorphisms. AKIRA ANDOH, et al. Biomed Rep. 2014 May;2(3):370-373. PMC3990205, F1

Caption: Decision tree constructed using the Classification and Regression Tree (C&RT) approach. Each operational taxonomic unit (OTU) is expressed as a restriction enzyme and RF length (bp), e.g. HhaI 93-bp OTU is abbreviated as Hh93 and MspI 208-bp OTU is abbreviated as M208. The cut-off value of each dividing OTU was calculated from the OTU data of all the subjects, using the Gini coefficient with the C&RT method. Similar steps were repeated for the construction of a decision tree. Node-0 (the left end of the decision tree) is referred to as the root node, which is the starting point for tree construction. The details of the decision tree and the pathway indicate the species and quantities of OTUs, which contribute to dividing the various subject groups. RF, restriction fragment.
